Quinolones
Bos taurus, Comparative Toxicogenomics Database, MeSH D015363

Quinolones analog binds to protein:
- ALB (PMID 21820989)
